Toxaphene
Ursus maritimus, Comparative Toxicogenomics Database, MeSH D014112

Toxaphene results in increased activity of protein:
- NR1I2 (PMID 25680588)
